Relations of Homo sapiens PPME1 in PhosphoSitePlus, through Pathway Commons

PPME1 has its phosphorylation controlled by CAMK1 [PMID 17287340, 19362540, 21712546, 21851590, 23186163, 23312004 and 5 more]; CHEK1 [PMID 17287340, 19362540, 21712546, 21851590, 23186163, 23312004 and 5 more].